Caption: The four different types of innate immune signalling pathways recognised in I. elegans. Differentially expressed genes/proteins are represented with red colour boxes. a The Toll immune pathway: exposure to bacterial and fungal peptidoglycans trigger the production of insect peptidoglycan recognition proteins (PGRPs), like PGRP-SA, PGRP-SC1 and PGRP-SD, which in co-operation with Gram-negative binding proteins (GNBPs) like GNBP-1 and GNBP-3, activates proteases Spaetzle (a cytokine-like protein); which in turn activates Toll. Activated Toll activates Dorsal and Dif transcription factors, which then enter into the nucleus, bind to NfkB sites and initiate the transcription of antimicrobial peptides that kill Gram-positive bacteria and fungi by degrading their cell walls. b In the Imd pathway, exposure to meso-diaminopimelic acid (DAP) type peptidoglycan produced by Gram-negative bacteria activates PGRP-LE and PGRP-LC, which in turn activates Imd. Activated Imd further activates Fas-associated death domain (FADD) and death related ced-3/nedd2-like caspase (DREDD), which then activates Relish transcription factor. This enters into the nucleus and induce transcription of antimicrobial peptides detrimental for Gram-negative bacteria. c JAK/STAT cytokine receptor activation caused by unpaired ligands released during infection and injury causes phosphorylation of JAK tyrosine kinase Hopscotch (Hop). The phosphorylated Hop phosphorylate stat 92e, which then dissociate from receptor, dimerize, enters into the nucleus and induces transcription of Thiosester-containing protein genes (Teps) and Turandot (Tot) stress genes. d Prophenol-oxidase cascades are triggered upon exposure to bacterial (Lys and DAP peptidoglycan) and fungal (1, 3-beta-D-glucan) cell wall components. Activation of cascade produces PGPRs (PGRP-S, PGRP-LE and PGRP-1), which generate antimicrobial products like melanin and reactive oxygen species for defence. Refer Fig. and Additional file : Sheet 8–11 for differential up-regulation components of immune system
Paper: Transcriptome profiling in the damselfly Ischnura elegans identifies genes with sex-biased expression. Pallavi Chauhan, et al. BMC Genomics. 2016;17:985. PMC5131402, F6
Pathway figure: The four different types of innate immune signalling pathways recognised in I
